Pathway figure: On/off switches of the mitochondrial uncoupling proteins
Paper: PMC3640847
